Antigen activates B Cell Receptor (BCR) leading to generation of second messengers

Organism: Homo sapiens
Source: Reactome R-HSA-983695

Mature B cells express IgM and IgD immunoglobulins which are complexed with Ig-alpha (CD79A, MB-1) and Ig-beta (CD79B, B29) to form the B cell receptor (BCR) (Fu et al. 1974, Fu et al. 1975, Kunkel et al. 1975, Van Noesal et al. 1992, Sanchez et al. 1993, reviewed in Brezski and Monroe 2008). Binding of antigen to the immunoglobulin activates phosphorylation of immunoreceptor tyrosine-based activation motifs (ITAMs) in the cytoplasmic tails of Ig-alpha and Ig-beta by Src family tyrosine kinases, including LYN, FYN, and BLK (Nel et al. 1984, Yamanashi et al. 1991, Flaswinkel and Reth 1994, Saouaf et al. 1994, Hata et al. 1994, Saouaf et al. 1995, reviewed in Gauld and Cambier 2004, reviewed in Harwood and Batista 2010). The protein kinase SYK may also be involved in phosphorylating the ITAMs.
The protein kinase SYK binds the phosphorylated immunoreceptor tyrosine-activated motifs (ITAMs) on the cytoplasmic tails of Ig-alpha (CD79A, MB-1) and Ig-beta (CD79B, B29) (Wienands et al. 1995, Rowley et al. 1995, Tsang et al. 2008). The binding causes the activation and autophosphorylation of SYK (Law et al. 1994, Irish et al. 2006, Baldock et al. 2008, Tsang et al. 2008, reviewed in Bradshaw 2010).
Activated SYK and other kinases phosphorylate BLNK (SLP-65, BASH) and BCAP. LYN and FYN phosphorylate CD19. Phosphorylated BLNK, BCAP, and CD19 serve as scaffolds which recruit effectors to the plasma membrane and assemble large complexes, the signalosomes. BCAP and CD19 recruit phosphoinositol 3-kinase (PI3K). BLNK recruits phospholipase C gamma (predominantly PLC-gamma2 in B cells, Coggeshall et al. 1992), NCK, BAM32, BTK, VAV1, and SHC. The effectors are phosphorylated by SYK and other kinases.
Phosphorylated BCAP recruits PI3K, which is phosphorylated by a SYK-dependent mechanism (Kuwahara et al. 1996) and produces phosphatidylinositol-3,4,5-trisphosphate (PIP3). Phosphorylated CD19 likewise recruits PIP3K. PIP3 recruits BAM32 (Marshall et al. 2000) and BTK (de Weers et al. 1994, Baba et al. 2001) to the plasma membrane via their PH domains. PIP3 also recruits and activates PLC-gamma1 and PLC-gamma2 (Bae et al. 1998). BTK binds phosphorylated BLNK via its SH2 domain (Baba et al. 2001). BTK phosphorylates PLC-gamma2 (Rodriguez et al. 2001), which activates phospholipase activity (Carter et al. 1991, Roifman and Wang 1992, Kim et al. 2004, Sekiya et al. 2004). Phosphorylated BLNK recruits PLC-gamma, VAV, GRB2, and NCK (Fu and Chan 1997, Fu et al. 1998, Chiu et al. 2002).
PLC-gamma hydrolyzes phosphatidylinositol-4,5-bisphosphate to yield inositol-1,4,5-trisphosphate (IP3) and diacylglycerol (Carter et al. 1991, Kim et al. 2004). IP3 binds receptors on the endoplasmic reticulum and causes release of Ca2+ ions from the ER into the cytosol. The depletion of calcium from the ER in turn activates STIM1 to interact with ORAI and TRPC1 channels (and possibly other TRP channels) in the plasma membrane, resulting in an influx of extracellular calcium ions (Mori et al. 2002, Muik et al. 2008, Luik et al. 2008, Park et al. 2009).
Evidence (PubMed): 15489917, 20192804, 10648173, 9468499, 18596693, 4589993, 7927516, 1081164, 7592958, 12456653, 1375264, 15161916, 7929028, 2011584, 1702903, 19249086, 7524079, 9341187, 11901194, 18187424, 803528, 15509800, 1550550, 8306975, 20206686, 19065780, 7538118, 8580068, 8163536, 10770799, 6335036, 16849466, 7688784, 11606584, 8918697, 1376928, 11226282, 9697839, 18818202

Part of: B Cell Activation

Steps, following the curated links (steps without a link are placed after those that make their inputs):

1. The Immunoglobulin of the BCR binds antigen
Antigen [extracellular region] + BCR [plasma membrane] => Antigen:BCR [plasma membrane]
Mature, unstimulated B cells express IgM and IgD immunoglobulins on their surfaces (Fu et al. 1974, Fu et al. 1975, reviewed in Kunkel 1975). The immunoglobulins form B cell receptor (BCR) complexes with disulfide-linked heterodimers of Ig-alpha (CD79A) and Ig-beta (CD79B), which have cytoplasmic tails containing immunoreceptor tyrosine-based activation motifs (ITAMs) (van Noesel et al. 1992, Saouaf et al. 1995, inferred from mouse Hombach et al. 1990, Wienands et al. 1990). Upon binding of antigen to the immunoglobulin a chain of phosphorylation events is triggered (Nel et al. 1984, Saouaf et al. 1994, Hata et al. 1994, Saouaf et al. 1995, reviewed in Harwood and Batista 2010).
Where:
  BCR = complex of CD79B, IgM or IgD, CD79A
  IgM or IgD = any of IgM, IgD
  IgM = complex of 2 Ig Antibody Light Chain, 2 IgM Heavy Chain
  Ig Antibody Light Chain = any of Ig Kappa, Ig Lambda
  Ig Kappa = complex of Ig Kappa Light Chain V Region, IGKC
  Ig Kappa Light Chain V Region = any of Ig kappa chain V region EV15 (IGKV5-2), Ig kappa chain V-I region AG (IGKV1D-33), Ig kappa chain V-I region AU (IGKV1D-33), Ig kappa chain V-I region BAN (IGKV1-16), Ig kappa chain V-I region DEE (IGKV1D-39), Ig kappa chain V-I region Daudi (IGKV1D-39), Ig kappa chain V-I region Gal (IGKV1-17), Ig kappa chain V-I region HK101 (IGKV1D-16), Ig kappa chain V-I region Wes (IGKV1D-12), Ig kappa chain V-II region Cum (IGKV2D-40), Ig kappa chain V-II region FR (IGKV2D-28), Ig kappa chain V-II region RPMI 6410 (IGKV2-30), Ig kappa chain V-III region B6 (IGKV3-20), Ig kappa chain V-III region POM (IGKV3-15), Ig kappa chain V-III region VG (IGKV3-11), IGKV4-1, IGKC, IGKV1-5, IGLV(23-?), IGKV A18 (IGKV2-29), IGKV1-12, IGKV2-28 (IGKV2D-28), IGKV2D-30, IGKV3D-20
  Ig Lambda = complex of Ig Lambda Light Chain V Region, Ig Lambda C region
  Ig Lambda Light Chain V Region = any of Ig lambda chain V region 4A (IGLV7-43), Ig lambda chain V-I region HA (IGLV1-47), Ig lambda chain V-I region NEW (IGLV1-51), Ig lambda chain V-I region NEWM (IGLV1-40), Ig lambda chain V-I region VOR (IGLV1-44), Ig lambda chain V-II region BOH (IGLV2-11), Ig lambda chain V-II region MGC (IGLV2-8), Ig lambda chain V-II region NEI (IGLV2-23), Ig lambda chain V-II region TOG (IGLV2-14), Ig lambda chain V-III region LOI (IGLV3-21), Ig lambda chain V-III region SH (IGLV3-19), Ig lambda chain V-IV region Bau (IGLV3-1), Ig lambda chain V-IV region Hil (IGLV3-25), Ig lambda chain V-IV region Kern (IGLV3-27), Ig lambda chain V-VI region AR (IGLV6-57)
  Ig Lambda C region = any of IGLC2, IGLC3, IGLC6, IGLC7, IGLC1
  IgM Heavy Chain = complex of Ig Heavy Chain V Region, IGHM
  Ig Heavy Chain V Region = any of Ig heavy chain V-I region EU (IGHV1-69), Ig heavy chain V-I region HG3 (IGHV1-46), Ig heavy chain V-II region ARH-77 (IGHV4-34), Ig heavy chain V-II region MCE (IGHV2-5), Ig heavy chain V-II region NEWM (IGHV4-59), Ig heavy chain V-II region OU (IGHV2-70), Ig heavy chain V-II region WAH (IGHV4-39), Ig heavy chain V-III region BRO (IGHV3-13), Ig heavy chain V-III region BUT (IGHV3-53), Ig heavy chain V-III region CAM (IGHV3-30), Ig heavy chain V-III region DOB (IGHV3-9), Ig heavy chain V-III region JON (IGHV3-7), Ig heavy chain V-III region KOL (IGHV3-33), Ig heavy chain V-III region TRO (IGHV3-11), Ig heavy chain V-III region WEA (IGHV3-48), IgH heavy chain V-III region VH26 precursor (IGHV3-23), IGHV7-81(1-?), IGHV(1-?), IGHV1-2
  IgD = complex of 2 Ig Antibody Light Chain, 2 IgD Heavy Chain
  IgD Heavy Chain = complex of Ig Heavy Chain V Region, IGHD
  Antigen:BCR = complex of BCR, Antigen
Evidence (PubMed): 6335036, 803528, 20192804, 1375264, 2304550, 4589993, 7524079, 7927516, 1081164, 7592958, 2303036
Followed by: step 22, step 2

2. LYN, FYN, BLK phosphorylate ITAMs of Ig-alpha (CD79A) and Ig-beta (CD79B)
Antigen:BCR [plasma membrane] + 4 ATP [cytosol] => Antigen:p-BCR [plasma membrane] + 4 ADP [cytosol]
Enzyme or catalyst: LYN,FYN,BLK [plasma membrane], protein tyrosine kinase activity (EC 2.7.10.2)
Negative regulators: PTPN6:p-Y762,807,822-CD22:Antigen:p-BCR [plasma membrane]
The B cell receptor (BCR) comprises an immunoglobulin complexed with a heterodimer of Ig-alpha (CD79A, MB-1) and Ig-beta (CD79B, B29). After immunoglobulin IgM or IgD binds antigen the associated Ig-alpha and Ig-beta are each observed to be phosphorylated at two tyrosine residues in the cytoplasmic immunoreceptor tyrosine-activated motif (ITAM) (Sanchez et al. 1993, Hata et al. 1994, Saouaf et al. 1994, Saouaf et al. 1995). Saouaf et al. (1995) showed that the kinase Blk could phosphorylate both tyrosines of each ITAM and that the kinase SYK specifically bound phosphorylated but not unphosphorylated ITAMs. In mouse the kinase Lyn and other kinases phosphorylate one tyrosine and Syk is believed to phosphorylate the other (Yamanashi et al. 1991, Flaswinkel and Reth 1994, Rolli et al. 2002).
SHP1 regulates BCR signaling by dephosphorylating CD79A/CD79B (IGA/IGB) and its downstream signaling molecules SYK and SLP65 promoting Ca2+ efflux from the cell9 (Adachi et al. 2001, Chen et al. 2004).
Where:
  Antigen:p-BCR = complex of p-BCR, Antigen
  p-BCR = complex of p-Y188,Y199-CD79A, IgM or IgD, p-Y196,Y207-CD79B
  p-Y188,Y199-CD79A: with O4'-phospho-L-tyrosine at 188, O4'-phospho-L-tyrosine at 199
  p-Y196,Y207-CD79B: with O4'-phospho-L-tyrosine at 196, O4'-phospho-L-tyrosine at 207
  LYN,FYN,BLK = any of MyrG2-PalmC3,6-FYN, MyrG2-PalmC3-LYN, MyrG2-BLK
  MyrG2-PalmC3,6-FYN: with N-myristoylglycine at 2, S-palmitoyl-L-cysteine at 3, S-palmitoyl-L-cysteine at 6
  MyrG2-PalmC3-LYN: with N-myristoylglycine at 2, S-palmitoyl-L-cysteine at 3
  MyrG2-BLK: with N-myristoylglycine at 2
  PTPN6:p-Y762,807,822-CD22:Antigen:p-BCR = complex of PTPN6, p-Y762,807,822-CD22:Antigen:p-BCR
  p-Y762,807,822-CD22:Antigen:p-BCR = complex of Antigen:p-BCR, p-Y762,807,822-CD22
  p-Y762,807,822-CD22: with O4'-phospho-L-tyrosine at 762, O4'-phospho-L-tyrosine at 807, O4'-phospho-L-tyrosine at 822
Evidence (PubMed): 11356834, 12453414, 7688784, 8306975, 1702903, 7524079, 7927516, 7592958
Followed by: step 3

3. SYK binds the activated BCR
Antigen:p-BCR [plasma membrane] + SYK [cytosol] => Antigen:p-BCR:SYK [plasma membrane]
The SYK protein tyrosine kinase binds specifically to phosphorylated immunoreceptor tyrosine-activated motifs (ITAMs) on Ig-alpha (CD79A, MB-1) and Ig-beta (CD79B, B29) (Law et al. 1994, Saouaf et al. 1995, Rowley et al. 1995, Tsang et al. 2008). The binding activates the kinase activity of SYK (Rowley et al. 1995, Tsang et al. 2008).
Where:
  Antigen:p-BCR:SYK = complex of Antigen:p-BCR, SYK
Evidence (PubMed): 18818202, 7538118, 8163536, 7592958
Followed by: step 4

4. SYK autophosphorylates at the activated BCR
Antigen:p-BCR:SYK [plasma membrane] + 6 ATP [cytosol] => 6 ADP [cytosol] + Antigen:p-BCR:p-SYK [plasma membrane]
Enzyme or catalyst: Antigen:p-BCR:p-SYK [plasma membrane], protein tyrosine kinase activity (active unit: p-6Y-SYK) (EC 2.7.10.2)
Negative regulators: PTPN6:p-Y762,807,822-CD22:Antigen:p-BCR [plasma membrane]
The SYK protein tyrosine kinase autophosphorylates at tyrosines 131, 323, 348, 352, 525, and 526 (Law et al. 1994, Rowley et al. 1995, Baldock et al. 2000, Irish et al. 2006, Papp et al. 2007, Chen et al. 2008, Tsang et al. 2008). The autophosphorylation increases the kinase activity of SYK. SYK is also phosporylated on additional residues in response to BCR activation (Bohnenberger et al. 2011).
SHP1 regulates BCR signaling by dephosphorylating CD79A/CD79B (IGA/IGB) and its downstream signaling molecules SYK and SLP65 promoting Ca2+ efflux from the cell9 (Adachi et al. 2001, Chen et al. 2004).
Where:
  Antigen:p-BCR:p-SYK = complex of Antigen:p-BCR, p-6Y-SYK
  p-6Y-SYK: with O4'-phospho-L-tyrosine at 348, O4'-phospho-L-tyrosine at 352, O4'-phospho-L-tyrosine at 525, O4'-phospho-L-tyrosine at 526, O4'-phospho-L-tyrosine at 131, O4'-phospho-L-tyrosine at 323
Evidence (PubMed): 16849466, 11356834, 10648173, 18006696, 18818202, 7538118, 18052078, 21469132, 8163536
Followed by: step 5

5. p-6Y-SYK phosphorylates BLNK (SLP65)
5 ATP [cytosol] + Antigen:p-BCR:p-SYK [plasma membrane] + BLNK:GRB2:SOS1:CIN85 [cytosol] => 5 ADP [cytosol] + Antigen:p-BCR:p-SYK:p-BLNK:CIN85:GRB2:SOS1 [plasma membrane]
Enzyme or catalyst: Antigen:p-BCR:p-SYK [plasma membrane], protein tyrosine kinase activity (active unit: p-6Y-SYK) (EC 2.7.10.2)
BLNK (SLP-65, BASH) forms a stable complex with GRB2, SOS1, and CIN85 in the cytosol. The complex is recruited to the plasma membrane where activated (phosphorylated) SYK phosphorylates BLNK at tyrosines 72, 84, 96, 178, and 189 (Fu et al. 1998, Chiu et al. 2002, inferred from mouse in Wienands et al. 1998, from chicken in Oellerich et al. 2009). Phosphorylated BLNK serves as a scaffold that binds effector molecules such as Phospholipase C. As inferred from mouse, BLNK interacts with phosphorylated tyrosines on CD79A (Ig-alpha) (Engels et al. 2001, Kabak et al. 2002).
Where:
  BLNK:GRB2:SOS1:CIN85 = complex of SH3KBP1, GRB2-1, BLNK, SOS1
  Antigen:p-BCR:p-SYK:p-BLNK:CIN85:GRB2:SOS1 = complex of p-BLNK:GRB2:SOS1:CIN85, Antigen:p-BCR:p-SYK
  p-BLNK:GRB2:SOS1:CIN85 = complex of p-5Y-BLNK, SH3KBP1, GRB2-1, SOS1
  p-5Y-BLNK: with O4'-phospho-L-tyrosine at 72, O4'-phospho-L-tyrosine at 84, O4'-phospho-L-tyrosine at 96, O4'-phospho-L-tyrosine at 178, O4'-phospho-L-tyrosine at 189
Evidence (PubMed): 12456653, 11449366, 11071869, 9697839, 9705962, 19372136, 21822214, 11909947, 9341187
Followed by: step 20, step 6

6. Phosphorylated BLNK (SLP65, in Antigen:p-BCR:p-SYK:p-BLNK:CIN85:GRB2:SOS1) binds BTK, PLCG2, VAV1, NCK1
BTK [cytosol] + 2 PIP3 [plasma membrane] + NCK1 [cytosol] + VAV1 [cytosol] + Antigen:p-BCR:p-SYK:p-BLNK:CIN85:GRB2:SOS1 [plasma membrane] + PLCG2 [cytosol] => Antigen:p-BCR:p-SYK:p-BLNK:CIN85:GRB2:SOS1:BTK:NCK1:VAV1:PLCG2 [plasma membrane]
Phosphorylated BLNK (also called BASH or SLP-65) at the plasma membrane recruits BTK, PLC gamma, VAV, GRB2, and NCK (Fu and Chan 1997, Fu et al. 1998, Wienands et al. 1998, Su et al. 1999, Baba et al. 2001, Chiu et al. 2002). The SH2 domain of BTK binds phosphorylated BLNK (Hashimoto et al. 1999, Su et al. 1999, Baba et al. 2001). BLNK is constitutively bound to CIN85 and phosphorylated BLNK is bound to a large complex containing CIN85, SOS1, GRB2, phosphorylated SYK, and the B cell receptor.
Where:
  PIP3 = 1-phosphatidyl-1D-myo-inositol 3,4,5-trisphosphate(7-)
  Antigen:p-BCR:p-SYK:p-BLNK:CIN85:GRB2:SOS1:BTK:NCK1:VAV1:PLCG2 = complex of NCK1, VAV1, BTK:PIP3, PLCG2:PIP3, Antigen:p-BCR:p-SYK:p-BLNK:CIN85:GRB2:SOS1
  BTK:PIP3 = complex of BTK, PIP3
  PLCG2:PIP3 = complex of PIP3, PLCG2
Evidence (PubMed): 12456653, 10556826, 11226282, 9697839, 9705962, 21822214, 10498607
Followed by: step 7

7. p-SYK and LYN phosphorylate BTK
Antigen:p-BCR:p-SYK:p-BLNK:CIN85:GRB2:SOS1:BTK:NCK1:VAV1:PLCG2 [plasma membrane] + ATP [cytosol] => Antigen:p-BCR:p-SYK:p-BLNK:CIN85:GRB2:SOS1:p-Y551-BTK:NCK1:VAV1:PLCG2 [plasma membrane] + ADP [cytosol]
Enzyme or catalyst: LYN, p-SYK [plasma membrane], protein tyrosine kinase activity (EC 2.7.10.2)
LYN and activated (phosphorylated) SYK phosphorylate BTK (Baba et al. 2001, Lin et al. 2009, also inferred from chicken homologs and mouse homologs) after BTK is recruited to the plasma membrane by phosphorylated BLNK (Baba et al. 2001) and phosphoinositol 3,4,5-trisphosphate (PIP3) (Salim et al. 1996). Phosphorylation of tyrosine-551 occurs within 30 seconds of B cell receptor activation and returns to low phosphorylation after 30 minutes (Nisitani et al. 1999).
Where:
  Antigen:p-BCR:p-SYK:p-BLNK:CIN85:GRB2:SOS1:p-Y551-BTK:NCK1:VAV1:PLCG2 = complex of p-Y551-BTK:PIP3, NCK1, VAV1, PLCG2:PIP3, Antigen:p-BCR:p-SYK:p-BLNK:CIN85:GRB2:SOS1
  p-Y551-BTK:PIP3 = complex of PIP3, p-Y551-BTK
  p-Y551-BTK: with O4'-phospho-L-tyrosine at 551
  LYN, p-SYK = any of MyrG2-PalmC3-LYN, Antigen:p-BCR:p-SYK:p-BLNK:CIN85:GRB2:SOS1:BTK:NCK1:VAV1:PLCG2
Evidence (PubMed): 8947047, 11226282, 19206206, 10051622
Followed by: step 8

8. BTK autophosphorylates
Antigen:p-BCR:p-SYK:p-BLNK:CIN85:GRB2:SOS1:p-Y551-BTK:NCK1:VAV1:PLCG2 [plasma membrane] + 2 ATP [cytosol] => 2 ADP [cytosol] + Antigen:p-BCR:p-SYK:p-BLNK:CIN85:GRB2:SOS1:p-Y223,Y551-BTK:NCK1:VAV1:PLCG2 [plasma membrane]
Enzyme or catalyst: Antigen:p-BCR:p-SYK:p-BLNK:CIN85:GRB2:SOS1:p-Y551-BTK:NCK1:VAV1:PLCG2 [plasma membrane], protein tyrosine kinase activity (active unit: p-Y551-BTK) (EC 2.7.10.2)
After phosphorylation on tyrosine-551 by LYN or SYK, BTK autophosphorylates tyrosine-223 (Wahl et al. 1997, Nore et al. 2003, and inferred from mouse homologs). Maximum autophosphorylation occurs 5 minutes after activation of the B cell receptor and returns to low phosphorylation after 30 minutes (Nisitani et al. 1999).
Where:
  Antigen:p-BCR:p-SYK:p-BLNK:CIN85:GRB2:SOS1:p-Y223,Y551-BTK:NCK1:VAV1:PLCG2 = complex of p-Y223,551-BTK:PIP3, NCK1, VAV1, PLCG2:PIP3, Antigen:p-BCR:p-SYK:p-BLNK:CIN85:GRB2:SOS1
  p-Y223,551-BTK:PIP3 = complex of PIP3, p-Y223,Y551-BTK
  p-Y223,Y551-BTK: with O4'-phospho-L-tyrosine at 223, O4'-phospho-L-tyrosine at 551
Evidence (PubMed): 10051622, 9326643, 12573241
Followed by: step 9

9. Phosphorylated BTK phosphorylates PLCG2
Antigen:p-BCR:p-SYK:p-BLNK:CIN85:GRB2:SOS1:p-Y223,Y551-BTK:NCK1:VAV1:PLCG2 [plasma membrane] + 3 ATP [cytosol] => BLNK (SLP-65) Signalosome [plasma membrane] + 3 ADP [cytosol]
Enzyme or catalyst: Antigen:p-BCR:p-SYK:p-BLNK:CIN85:GRB2:SOS1:p-Y223,Y551-BTK:NCK1:VAV1:PLCG2 [plasma membrane], protein tyrosine kinase activity (active unit: p-Y223,Y551-BTK) (EC 2.7.10.2)
Activated BTK (BTK phosphorylated on tyrosine-551 and tyrosine-223) bound to phosphorylated BLNK phosphorylates phospholipase gamma-2 (PKCG2) on tyrosines 753, 759, and 1217 (Rodriguez et al. 2001 and inferred from the rat homolog) thereby activating PLCG2 to hydrolyze phosphatidylinositol 4,5-bisphosphate, yielding the second messengers diacylglycerol (DAG) and inositol 1,4,5-trisphosphate (IP3) (Carter et al. 1991, Roifman and Wang 1992, Kim et al. 2004, Sekiya et al. 2004). PLCG2 also binds phosphoinositol 3,4,5-trisphosphate (PIP3) produced by PI3K at the plasma membrane.
Where:
  BLNK (SLP-65) Signalosome = complex of VAV1, p-Y223,551-BTK:PIP3, p-Y753,Y759,Y1217-PLCG2:PIP3, NCK1, Antigen:p-BCR:p-SYK:p-BLNK:CIN85:GRB2:SOS1
  p-Y753,Y759,Y1217-PLCG2:PIP3 = complex of p-Y753,Y759,Y1217-PLCG2, PIP3
  p-Y753,Y759,Y1217-PLCG2: with O4'-phospho-L-tyrosine at 753, O4'-phospho-L-tyrosine at 759, O4'-phospho-L-tyrosine at 1217
Evidence (PubMed): 15509800, 1550550, 11606584, 15161916, 2011584
Followed by: step 10

10. BLNK (SLP-65) Signalosome hydrolyzes phosphatidyinositol bisphosphate forming diacylglycerol and inositol-1,4,5-trisphosphate
PIP2 [plasma membrane] => DAG [plasma membrane] + IP3 [cytosol]
Enzyme or catalyst: BLNK (SLP-65) Signalosome [plasma membrane], C-type glycerophospholipase activity (active unit: p-PLC gamma1,2) (EC 3.1.4.3)
Phospholipase C gamma (PLC-gamma) is activated by phosphorylation in response to antigen-binding by the B cell receptor (Carter et al. 1991, Roitman and Wang 1992, Rodriguez et al. 2001, Kim et al. 2004, Sekiya et al. 2004). Phospholipase C gamma hydrolyzes phosphatidylinositol-4,5-bisphosphate to yield inositol-1,4,5-trisphosphate and diacylglycerol (Carter et al. 1991, Kim et al. 2004). Human B cells contain both PLC-gamma1 and PLC-gamma2, with PLC-gamma2 predominating (Coggeshall et al. 1992).
Where:
  PIP2 = 1-phosphatidyl-1D-myo-inositol 4,5-bisphosphate(5-)
  DAG = 1,2-diacyl-sn-glycerol
  IP3 = 1D-myo-inositol 1,4,5-trisphosphate(6-)
Evidence (PubMed): 1374290, 1599430, 3500860, 1376928, 2011584, 1705565, 12181444
Followed by: step 11
Leads on, in another pathway, to: Protein Kinase C beta (PKC-beta, PRKCB) is activated (in Activation of NF-kappaB in B cells); RasGRP1 and RasGRP3 binds diacylglycerol and is phosphorylated (in Activation of RAS in B cells)

11. IP3 binds to the IP3 receptor, opening the endoplasmic reticulum Ca2+ channel
4 IP3 [cytosol] + ITPR tetramers [endoplasmic reticulum membrane] => ITPR:I(1,4,5)P3 tetramer [endoplasmic reticulum membrane]
Enzyme or catalyst: ITPR tetramers [endoplasmic reticulum membrane], ligand-gated calcium channel activity
The IP3 receptor (IP3R) is an IP3-gated calcium channel. It is a large, homotetrameric protein, similar to other calcium channel proteins such as ryanodine. The four subunits form a 'four-leafed clover' structure arranged around the central calcium channel. Binding of ligands such as IP3 results in conformational changes in the receptor's structure that leads to channel opening.
Where:
  ITPR tetramers = any of ITPR1 tetramer, ITPR2 tetramer, ITPR3 tetramer
  ITPR1 tetramer = complex of 4 ITPR1
  ITPR2 tetramer = complex of 4 ITPR2
  ITPR3 tetramer = complex of 4 ITPR3
  ITPR:I(1,4,5)P3 tetramer = complex of 4 IP3, ITPR tetramers
Follows, from another pathway: PLC gamma 2-mediated PIP2 hydrolysis (in GPVI-mediated activation cascade); PLC-gamma1 hydrolyses PIP2 (in FCGR3A-mediated IL10 synthesis); Active PLCG1 hydrolyses PIP2 (in Role of phospholipids in phagocytosis); PI(4,5)P2 is hydrolysed to I(1,4,5)P3 and DAG by cytosolic PLC[2] at the plasma membrane (in Synthesis of IP3 and IP4 in the cytosol); PI(4,5)P2 is hydrolysed to I(1,4,5)P3 and DAG by tethered PLC[1] at the plasma membrane (in Synthesis of IP3 and IP4 in the cytosol); PL(C)D4:3xCa2+ hydrolse PI(4,5)P2 to I(1,4,5)P3 and DAG at the ER membrane (in Synthesis of IP3 and IP4 in the cytosol); I(1,3,4,5)P4 is dephosphorylated to I(1,4,5)P3 by PTEN in the cytosol (in Synthesis of IP3 and IP4 in the cytosol); I(1,4,5)P3 transports from the ER lumen to the cytosol (in IPs transport between ER lumen and cytosol); Activated Phospholipase C beta-1 hydrolyzes 1-Phosphatidyl-D-myo-inositol 4,5-bisphosphate (in Acetylcholine regulates insulin secretion); PIP2 hydrolysis (in PLC beta mediated events); PLC beta-mediated PIP2 hydrolysis (in G beta:gamma signalling through PLC beta)
Followed by: step 12
Leads on, in another pathway, to: Decreasing cGMP concentration promotes intracellular Ca2+ release in response to WNT (in Ca2+ pathway)

12. IP3R:I(1,4,5)P3 tetramer transports Ca2+ from ER lumen to cytosol
Ca2+ [endoplasmic reticulum lumen] => Ca2+ [cytosol]
Enzyme or catalyst: ITPR:I(1,4,5)P3 tetramer [endoplasmic reticulum membrane], ligand-gated calcium channel activity (active unit: ITPR tetramers)
Activators (+): IP3 [cytosol]
Negative regulators: AHCYL1:NAD+:ITPR1:I(1,4,5)P3 tetramer [endoplasmic reticulum membrane] (active unit: AHCYL1:NAD+)
IP3 promotes the release of intracellular calcium.
Where:
  AHCYL1:NAD+:ITPR1:I(1,4,5)P3 tetramer = complex of ITPR:I(1,4,5)P3 tetramer, AHCYL1:NAD+
  AHCYL1:NAD+ = complex of AHCYL1, NAD
Follows, from another pathway: Active PLCG1 hydrolyses PIP2 (in Role of phospholipids in phagocytosis)
Followed by: step 13, step 18
Leads on, in another pathway, to: Exocytosis of Insulin (in Regulation of insulin secretion); Protein Kinase C beta (PKC-beta, PRKCB) is activated (in Activation of NF-kappaB in B cells); DAG and Ca+2 bind to PKC and tether it to membrane (in VEGFR2 mediated cell proliferation); Ca-dependent events

13. STIM1 oligomerizes
2 STIM1:Calcium [endoplasmic reticulum membrane] => 2 Ca2+ [cytosol] + STIM1 Dimer [endoplasmic reticulum membrane]
Enzyme or catalyst: ITPR:I(1,4,5)P3 tetramer [endoplasmic reticulum membrane], ligand-gated calcium channel activity (active unit: ITPR tetramers)
In the resting state the luminal domain of STIM1 binds Ca2+ ions within the endoplasmic reticulum and this binding prevents dimerization of STIM1 (Luik et al. 2008). Upon depletion of Ca2+ ions from the endoplasmic reticulum, STIM1 is no longer bound to Ca2+ and forms homodimers (Muik et al. 2008, Luik et al. 2008, Park et al. 2009).
Where:
  STIM1:Calcium = complex of STIM1, Ca2+
  STIM1 Dimer = complex of 2 STIM1
Evidence (PubMed): 18187424, 18596693, 19249086
Followed by: step 14, step 16

14. STIM1 Binds TRPC1
STIM1 Dimer [endoplasmic reticulum membrane] + TRPC1 [plasma membrane] => STIM1:TRPC1 [plasma membrane]
The polybasic region of STIM1 interacts with 2 aspartate residues in the C-terminal region of TRPC1 (Zeng et al. 2008, Huang et al. 2006). The STIM1:TRPC1 complex can form a tenary complex with ORAI1 (Ong et al. 2007, Jardin et al. 2008) and ORAI participates in function of STIM1:TRPC1 channels (Cheng et al. 2008, Cheng et al. 2011). As inferred from chicken DT40 cells, TRPC1 (and possibly other TRP channels) participates in store-operated calcium influx during signaling by the B cell receptor (Mori et al. 2002).
Where:
  STIM1:TRPC1 = complex of STIM1 Dimer, TRPC1
Evidence (PubMed): 17224452, 18420269, 21408196, 18995841, 18326500, 17486119, 22210847, 18843204, 16906149, 11901194
Followed by: step 15

15. Calcium Influx via TRPC1
Ca2+ [extracellular region] => Ca2+ [cytosol]
Enzyme or catalyst: STIM1:TRPC1 [plasma membrane], monoatomic cation channel activity (active unit: TRPC1)
TRPC1 forms a channel that transports Ca2+ across the plasma membrane. TRPC1 is gated by STIM1 (Ong et al. 2007).
Evidence (PubMed): 17224452, 18995841, 17486119, 22210847
Followed by: step 18

16. STIM1 activation of CRAC
STIM1 Dimer [endoplasmic reticulum membrane] + 2 ORAI dimer [plasma membrane] => CRAC channel [plasma membrane]
Sustained calcium signalling in lymphocytes and platelets requires the uptake of extracellular calcium when intracellular stores are depleted. The process whereby intracellular calcium depletion stimulates calcium uptake is often referred to as Store-operated calcium entry (SOCE). Store depletion is sensed by stromal interaction molecule 1 (STIM1), which then translocates to the plasma membrane and associates with 2 dimers of Orai to form a calcium-release activated calcium (CRAC) channel.
Where:
  ORAI dimer = any of ORAI1 dimer, ORAI2 dimer
  ORAI1 dimer = complex of 2 ORAI1
  ORAI2 dimer = complex of 2 ORAI2
  CRAC channel = complex of STIM1 Dimer, 2 ORAI dimer
Evidence (PubMed): 18187424, 17452328, 18952890, 16921385, 23890118, 17703229, 17965774, 18596693, 19249086, 18769136
Followed by: step 17

17. Calcium influx via CRAC
Ca2+ [extracellular region] => Ca2+ [cytosol]
Enzyme or catalyst: CRAC channel [plasma membrane], store-operated calcium channel activity
Activation of Calcium-release-activated (CRAC) channels allows influx of calcium. The Orai component of CRAC is responsible for the selectivity of the channel, while the Stim component is responsible for activation.
Evidence (PubMed): 18769136
Followed by: step 18
Leads on, in another pathway, to: Calcineurin binds NFATC1,2,3 (in Calcineurin activates NFAT); Protein Kinase C beta (PKC-beta, PRKCB) is activated (in Activation of NF-kappaB in B cells)

18. Calcium binds calmodulin
4 Ca2+ + CALM1 => CALM1:4xCa2+
Compartment: cytosol
Upon increase in calcium concentration, calmodulin (CaM) is activated by binding to four calcium ions (Crouch and Klee 1980).
Where:
  CALM1:4xCa2+ = complex of 4 Ca2+, CALM1
Evidence (PubMed): 7407067
Follows, from another pathway: Transport of Ca++ from platelet dense tubular system to cytoplasm (in Elevation of cytosolic Ca2+ levels); PIEZO1 trimer passively transports cations across the plasma membrane according to their electrochemical gradients (in High laminar flow shear stress activates signaling by PIEZO1 and PECAM1:CDH5:KDR in endothelial cells); TRPV4 tetramer:CALM1:Ca2+ transports calcium ions (Ca2+) from the extracellular region to the cytosol (in High laminar flow shear stress activates signaling by PIEZO1 and PECAM1:CDH5:KDR in endothelial cells)
Leads on, in another pathway, to: Activation of Calcineurin (in FCERI mediated Ca+2 mobilization); Calmodulin binds CAMK4 (in CREB1 phosphorylation through the activation of CaMKII/CaMKK/CaMKIV cascasde); TRPV4 tetramer binds CALM1:Ca2+ (calmodulin:Ca2+) (in High laminar flow shear stress activates signaling by PIEZO1 and PECAM1:CDH5:KDR in endothelial cells); Calcineurin binds NFATC1,2,3 (in Calcineurin activates NFAT); Activated calmodulin binds ADCY1,ADCY8 (in CREB1 phosphorylation through the activation of Adenylate Cyclase); MYLK (MLCK) Active Calmodulin Binding (in Smooth Muscle Contraction); eNOS:Caveolin-1 complex binds to CaM (in eNOS activation); Calmodulin activates Cam-PDE 1 (in Cam-PDE 1 activation); CaMKII binds activated calmodulin (in Long-term potentiation); GRK2 binds CALM1:4Ca2+ (in Calmodulin induced events); Activation of RasGRF (in Ras activation upon Ca2+ influx through NMDA receptor); Inactive catalytic PP2B is activated by the binding of calmodulin (in DARPP-32 events)

19. BTK binds BTK inhibitors
BTK inhibitors [extracellular region] + Antigen:p-BCR:p-SYK:p-BLNK:CIN85:GRB2:SOS1:BTK:NCK1:VAV1:PLCG2 [plasma membrane] => BTK:BTK inhibitors [plasma membrane]
Tyrosine-protein kinase BTK (aka Bruton Tyrosine Kinase) is essential for B-cell development and differentiation, and in B-cell receptor signalling. It plays an important role in the function of immune cells of innate and adaptive immunity. BTK inhibitors prevent the proliferation, trafficking, chemotaxis and adhesion of B cells. BTK is also a driving force for chronic lymphocytic leukemia (CLL) and other B cell malignancies.
Ibrutinib is a first-in-class BTK inhibitor that irreversibly binds to Cys-481 in BTK's kinase domain and potently blocks its enzymatic activity (Ponader et al. 2012). It is used to treat CLL and mantle cell lymphoma (MCL).
Acalabrutinib, a second-generation BTK inhibitor, is used for the treatment of CCL (Byrd et al. 2015) and MCL (Cheah et al. 2016). It is in clinical trial in COVID-19 patients as part of the UK's ACCORD initiative. Preliminary data from off-label use in the US suggests that acalabrutinib therapy normalises inflammatory markers such as CRP and IL6 in patients with severe COVID-19. Targeting host hyperinflammation via BTK inhibition may be a rational therapeutic strategy that may improve patient outcomes in this disease (Roschewski et al. 2020).
Other BTK inhibitors which target BTK include spebrutinib, tirabrutinib, naquotinib and zanubrutinib (Tanaka et al. 2020).
Where:
  BTK inhibitors = any of acalabrutinib, ibrutinib, spebrutinib, tirabrutinib, zanubrutinib
  acalabrutinib = acalabrutinib [Guide to Pharmacology:8912]
  ibrutinib = ibrutinib [Guide to Pharmacology:6912]
  spebrutinib = spebrutinib [Guide to Pharmacology:7837]
  tirabrutinib = tirabrutinib [Guide to Pharmacology:9265]
  zanubrutinib = zanubrutinib [Guide to Pharmacology:9861]
  BTK:BTK inhibitors = complex of BTK inhibitors, Antigen:p-BCR:p-SYK:p-BLNK:CIN85:GRB2:SOS1:BTK:NCK1:VAV1:PLCG2
Evidence (PubMed): 26641137, 32503877, 31865062, 22180443, 26755518

20. p-PIK3AP1 (p-BCAP) binds PIK3CD:PIK3R1 (PI3K delta)
p-4Y-PIK3AP1 [plasma membrane] + PIK3CD:PIK3R1 [cytosol] => BCAP Signalosome [plasma membrane]
Phosphorylated PIK3AP1 (BCAP) binds the p85 subunit of phosphoinositide 3-kinase (PI3K) (inferred from chicken homologs). PIK3AP1 is phosphorylated by LYN in response to activation of CD19.
Where:
  p-4Y-PIK3AP1: with O4'-phospho-L-tyrosine at 263, O4'-phospho-L-tyrosine at 419, O4'-phospho-L-tyrosine at 444, O4'-phospho-L-tyrosine at 459
  PIK3CD:PIK3R1 = complex of PIK3CD, PIK3R1
  BCAP Signalosome = complex of p-4Y-PIK3AP1, PI3K p85:p110
  PI3K p85:p110 = complex of PIK3CD, PIK3R1
Followed by: step 21

21. BCAP Signalosome phosphorylates PI(4,5)P2 forming PI(3,4,5)P3
PIP2 => PIP3
Compartment: plasma membrane
Enzyme or catalyst: BCAP Signalosome, 1-phosphatidylinositol-3-kinase activity (active unit: PI3K p85:p110) (EC 2.7.1.137)
PI3K generates phosphoinositol-3,4,5-trisphosphate (PIP3) from PIP2 after activation of the BCR (Gold et al. 1992, Chantry et al. 1997). Experiments in mice indicate that PI3K associated with BCAP is partly responsible for the activity (Aiba et al. 2008). (PI3K associated with CD19 is also partly responsible (Aiba et al. 2008).)
Evidence (PubMed): 1372019, 18025150, 9235916
Followed by: step 25
Leads on, in another pathway, to: PIP3 recruits AKT to the membrane (in CD28 dependent PI3K/Akt signaling); PIP3 recruits PDPK1 to the membrane (in GPVI-mediated activation cascade); PIP3 recruits PDK1 and AKT to the membrane (in G beta:gamma signalling through PI3Kgamma)

22. CD19 is phosphorylated
CD19:VAV1 [plasma membrane] + 6 ATP [cytosol] => p-CD19:VAV1 [plasma membrane] + 6 ADP [cytosol]
In response to BCR activation, CD19 in a stable complex with VAV1 is phosphorylated by Src kinases (Chalupny et al. 1993, inferred from mouse homologs in Xu et al. 2002), one of which may be LYN (inferred from mouse homologs).
Where:
  CD19:VAV1 = complex of VAV1, CD19
  p-CD19:VAV1 = complex of VAV1, p-6Y-CD19
  p-6Y-CD19: with O4'-phospho-L-tyrosine at 348, O4'-phospho-L-tyrosine at 378, O4'-phospho-L-tyrosine at 409, O4'-phospho-L-tyrosine at 439, O4'-phospho-L-tyrosine at 500, O4'-phospho-L-tyrosine at 531
Evidence (PubMed): 7687539
Followed by: step 23

23. p-CD19:VAV binds PI3K and GRB2
p-CD19:VAV1 [plasma membrane] + GRB2-1 [cytosol] + PIK3CD:PIK3R1 [cytosol] => CD19 Signalosome [plasma membrane]
Phosphorylated CD19 binds PI3K (Roifman and Ke 1993, Chalupny et al. 1993, Uckun et al. 1993, Weng et al. 1994, Brooks et al. 2000, Brooks et al. 2004) and can bind PLC-gamma2 (PLCG2), which competes with VAV1 for the binding to phosphotyrosine-391 on CD19 (Brooks et al. 2000, Brooks et al. 2004). GRB2 appears to bind phosphotyrosine-330 on CD19 (Brooks et al. 2004).
Where:
  CD19 Signalosome = complex of VAV1, GRB2-1, PI3K p85:p110, p-6Y-CD19
Evidence (PubMed): 7687539, 7691807, 7687428, 10706702, 15187135, 7528218
Followed by: step 24

24. CD19 Signalosome phosphorylates PI(4,5)P2 forming PI(3,4,5)P3
PIP2 => PIP3
Compartment: plasma membrane
Enzyme or catalyst: CD19 Signalosome, 1-phosphatidylinositol-4,5-bisphosphate 3-kinase activity (active unit: PI3K p85:p110) (EC 2.7.1.153)
PI3K generates phosphoinositol-3,4,5-trisphosphate (PIP3) from PIP2 after activation of the BCR (Gold et al. 1992). Experiments in mice indicate that PI3K associated with CD19 is partly responsible for the activity (Buhl et al. 1997, Otero et al. 2001, Aiba et al. 2008). (PI3K associated with BCAP is also partly responsible (Aiba et al. 2008).)
Evidence (PubMed): 11042164, 1372019, 9382888, 18025150, 9235916
Followed by: step 25
Leads on, in another pathway, to: PIP3 recruits AKT to the membrane (in CD28 dependent PI3K/Akt signaling); PIP3 recruits PDPK1 to the membrane (in GPVI-mediated activation cascade); PIP3 recruits PDK1 and AKT to the membrane (in G beta:gamma signalling through PI3Kgamma)

25. PI(3,4,5)P3 (PIP3) binds DAPP1 (BAM32) and DAPP1 is phosphorylated
PIP3 [plasma membrane] + DAPP1 [cytosol] + ATP [cytosol] => ADP [cytosol] + p-BAM32:PIP3 [plasma membrane]
DAPP1 (BAM32) is recruited to the plasma membrane by the binding of its PH domain to phosphoinositol 3,4,5-trisphosphate (PIP3) (Dowler et al. 1999, Marshall et al. 2000, Ferguson et al. 2000). DAPP1 also binds phosphatidylinositol 3,4-bisphosphate (Dowler et al. 1999, Ferguson et al. 2000) and therefore remains bound at the plasma membrane after PIP3 has been dephosphorylated by phosphatases. At the plasma membrane DAPP1 is phosphorylated by a Src family kinase, likely LYN in B cells (Dowler et al. 2000).
Where:
  p-BAM32:PIP3 = complex of PIP3, p-Y139-DAPP1
  p-Y139-DAPP1: with O4'-phospho-L-tyrosine at 139
Evidence (PubMed): 10432293, 10880360, 10983984, 10770799
Followed by: step 26

26. p-DAPP1 (p-BAM32) binds PLCG2
p-BAM32:PIP3 [plasma membrane] + PLCG2 [cytosol] => p-Y139-DAPP1:PLCG2:PIP3 [plasma membrane]
Phosphorylated DAPP1 (BAM32) bound to phosphoinositol 3,4,5-trisphosphate (PIP3) at the plasma membrane binds phospholipase gamma-2 (PLCG2) (Marshall et al. 2000).
Where:
  p-Y139-DAPP1:PLCG2:PIP3 = complex of p-BAM32:PIP3, PLCG2
Evidence (PubMed): 10770799

Members (92): AHCYL1, BLK, BLNK, BTK, CALM1, CD19, CD22, CD79A, CD79B, DAPP1, FYN, GRB2, IGHD, IGHM, IGHV, IGHV1-2, IGHV1-46, IGHV1-69, IGHV2-5, IGHV2-70, IGHV3-11, IGHV3-13, IGHV3-23, IGHV3-30, IGHV3-33, IGHV3-48, IGHV3-53, IGHV3-7, IGHV3-9, IGHV4-34, IGHV4-39, IGHV4-59, IGHV7-81, IGKC, IGKV1-12, IGKV1-16, IGKV1-17, IGKV1-5, IGKV1D-12, IGKV1D-16, IGKV1D-33, IGKV1D-39, IGKV2-29, IGKV2-30, IGKV2D-28, IGKV2D-30, IGKV2D-40, IGKV3-11, IGKV3-15, IGKV3-20, IGKV3D-20, IGKV4-1, IGKV5-2, IGLC1, IGLC2, IGLC3, IGLC6, IGLC7, IGLV, IGLV1-40, IGLV1-44, IGLV1-47, IGLV1-51, IGLV2-11, IGLV2-14, IGLV2-23, IGLV2-8, IGLV3-1, IGLV3-19, IGLV3-21, IGLV3-25, IGLV3-27, IGLV6-57, IGLV7-43, ITPR1, ITPR2, ITPR3, LYN, NCK1, ORAI1, ORAI2, PIK3AP1, PIK3CD, PIK3R1, PLCG2, PTPN6, SH3KBP1, SOS1, STIM1, SYK, TRPC1, VAV1